Vmn1r191 (MGI:MGI:2182258)
Organism: Mus musculus
Type: Gene Ontology causal activity model

Annotated activities:
- Vmn1r191 acts causally upstream of or within response to pheromone [sequence similarity: PMID 11802169]
- Vmn1r191 has pheromone binding [sequence similarity: PMID 11802169]
- Vmn1r191 has pheromone receptor activity [sequence similarity: PMID 11802169]
Other statements:
- Vmn1r191 (located in plasma membrane) [sequence similarity: PMID 11802169]